# Middle Cerebral Artery Thrombosis
Organism: Homo sapiens
Source: DisGeNet, disease

Members (33):
- ADORA1, ALOX5, ATF3, C3, CCL2, CCL7, CXCL2, CXCR2, EDN1, FGF21, FOS, GABRA6, HSPD1, ICAM1, IGF1, IL11, IL1B, IL22, IL6, IL6ST, JUNB, MMP9, NGF, PLAT, PLAU, PLD1, S100A5, SERPINH1, SOD2, SPHK2, STAT3, TNFAIP6, XDH